Foot-and-Mouth Disease Virus: Molecular Interplays with IFN Response and the Importance of the Model
Foot-and-Mouth Disease Virus: Molecular Interplays with IFN Response and the Importance of the Model. Morgan Sarry, et al. Viruses. 2022 Oct;14(10):2129. PMC9610432, F3

Innate antiviral immune responses against viral infection. The induction of the IFN response results from the recognition of characteristic viral patterns by cellular membranous or cytoplasmic receptors. Activation of these receptors triggers a signalling cascade in the cell, leading to the activation of transcription factors involved in IFN alpha and beta and proinflammatory cytokine production. Finally, the signalling phase consists of the binding of IFN-alpha and -beta to their receptors, which generates an activation signal that is propagated into the cell via the JAK/STAT pathway to enable the expression of numerous proteins with antiviral or immunomodulatory activity. Created with BioRender.com (accessed on 15 August 2022).

Text mining of the figure suggests these Homo sapiens genes: TLR2, CD14, MAP3K7, TRIM25, TANK, IFNG, IRF9, JAK2, TYK2
Text mining of the figure suggests these Mus musculus genes: Tlr2, Tlr6, Tlr7, Cd14, Tlr3, Map3k7, Trim25, Tank, Il1, Ifng, Irf9, ba, Jak2, Tyk2
